Arabidopsis thaliana: enzymatic reactions outside pathways, EC 1.2

Source: AraCyc

Reactions:
- (E)-cinnamoyl-CoA + NADPH + H+ => NADP+ + coenzyme A + cinnamaldehyde (EC 1.2.1.44; CINNAMOYL-COA-REDUCTASE-RXN)
   enzyme: cinnamoyl-CoA reductase, encoded by AT4G30470, CCR2 (AT1G80820), AT5G58490, AT2G23910, AT5G14700
   enzyme: Cinnamoyl-CoA reductase 1, encoded by CCR1 (AT1G15950); evidence: PMID 11430991, 16153410. Note: There are two CCR encoding genes in Arabidopsis. ccr1 is suggested to be involved in lignification process, whereas ccr2 is involved in disease resistance[PMID 11430991]. irx4 plants, which have a mutation in CCR1, have reduced levels of lignin [PMID 16153410].
- (E)-4-coumaroyl-CoA + NADPH + H+ => 4-coumaraldehyde + NADP+ + coenzyme A (EC 1.2.1.44; RXN-1101)
   enzyme: cinnamoyl-CoA reductase, encoded by CCR1 (AT1G15950); evidence: PMID 11430991, 16153410. Note: There are two CCR encoding genes in Arabidopsis. ccr1 is suggested to be involved in lignification process, whereas ccr2 is involved in disease resistance[PMID 11430991]. irx4 plants, which have a mutation in CCR1, have reduced levels of lignin [PMID 16153410].
- methylmalonate semialdehyde + coenzyme A + NAD+ + H2O => propanoyl-CoA + hydrogen carbonate + NADH + H+ (EC 1.2.1.27; 1.2.1.27-RXN)
   enzyme: methylmalonate-semialdehyde dehydrogenase (CoA acylating), encoded by AT2G14170
- 4-trimethylammoniobutanal + NAD+ + H2O => γ-butyrobetaine + NADH + 2 H+ (EC 1.2.1.47; 1.2.1.47-RXN)
   enzyme: 4-trimethylammoniobutyraldehyde dehydrogenase, encoded by AT1G74920
   enzyme: betaine aldehyde / aminoaldehyde dehydrogenase, encoded by ALDH10A9 (AT3G48170); located in peroxisome; evidence: PMID 21053011. Note: ALDH10A9 encodes a protein that can function as a betaine aldehyde dehydrogenase and an aminoaldehyde dehydrogenase in vitro [PMID 21053011]. The C-terminal amino acids of this protein direct GFP to the peroxisome suggesting that ALDH10A9 accumulates in this organelle. ALDH10A9 transcript levels rise in response to ABA, NaCl, chilling, methyl viologen, and dehydration stress. The enzyme can catalyze the formation of 3-aminopropanal in vitro, but there are still questions about whether Arabidopsis thaliana makes this protective compound under natural conditions [PMID 21053011]. ALDH10A9 may be involved in oxidizing aminoaldehydes formed through polyamine metabolism. in planta [PMID 21053011].
- dioxygen + H2O + an aldehyde => a carboxylate + hydrogen peroxide + H+ (EC 1.2.3.1; ALDEHYDE-OXIDASE-RXN)
   enzyme: Abscisic-aldehyde oxidase, encoded by AAO3 (AT2G27150.1)
   enzyme: AT1G04580.1, encoded by AAO4 (AT1G04580); evidence: PMID 19297586. Note: A protein was purified by serial chromatography from seeds and leaves of Arabidopsis thaliana. The protein was shown to have benzaldehyde oxidase activity. This enzyme was recombinantly expressed in E.coli and increased 3 folds the levels of BO activity in the crude bacterial extracts [PMID 19297586].
   enzyme: AO1, encoded by AO1 (AT5G20960.1). Note: AO1 homodimer corresponds to AO alpha.
   enzyme: aldehyde oxidase, encoded by AT1G02590, AT1G50780, AT1G67290
- H+ + feruloyl-CoA + NADPH => coniferaldehyde + NADP+ + coenzyme A (EC 1.2.1.44; RXN-1106)
   enzyme: cinnamoyl-CoA reductase, encoded by CCR1 (AT1G15950); evidence: PMID 11430991, 16153410. Note: There are two CCR encoding genes in Arabidopsis. ccr1 is suggested to be involved in lignification process, whereas ccr2 is involved in disease resistance[PMID 11430991]. irx4 plants, which have a mutation in CCR1, have reduced levels of lignin [PMID 16153410].
- a long-chain acyl-CoA + 2 NADPH + 2 H+ => a long-chain alcohol + coenzyme A + 2 NADP+ (EC 1.2.1.84; RXN-9344)
   enzyme: Fatty acyl-CoA reductase 6, chloroplastic, encoded by FAR6 (AT3G56700)
   enzyme: alcohol-forming fatty acyl-CoA reductase (NADPH), encoded by AT3G44550, AT5G22420, AT3G44540, AT3G60060
   enzyme: Fatty acyl-CoA reductase 2, chloroplastic, encoded by AT3G11980
   enzyme: Fatty acyl-CoA reductase 1, encoded by AT5G22500
   enzyme: Fatty acyl-CoA reductase 8, encoded by AT3G44560
   enzyme: alcohol-forming fatty acyl-CoA reductase, encoded by CER4 (AT4G33790); located in endoplasmic reticulum membrane; evidence: PMID 16980563. Note: Metabolite analysis of total wax content and wax composition using mutant plants indicated CER4 is responsible for the conversion of very long chain fatty acids to primary alcohols. The CER4 cDNA was ectopically expressed in yeast. Novel very long chain primary alcohols C24:0-OH and C26:0-OH were detected in transgenic yeast cells. The conversion of acyl-CoA to alcohol catalyzed by CER4 is a single step reaction without releasing of a possible aldehyde intermediate. No change of aldehyde level was found in CER4 mutants. No novel aldehyde was produced in CER4 transgenic yeasts. There are seven putative fatty acyl-CoA reductases (FARs) genes in the Arabidopsis genome. CER4 is the most closely related FAR to the NADPH-dependent alcohol forming FAR characterized in jojoba.
- pyruvate + coenzyme A + 2 oxidized ferredoxin [iron-sulfur] cluster <=> acetyl-CoA + CO2 + 2 reduced ferredoxin [iron-sulfur] cluster + H+ (EC 1.2.7.1; PYRUFLAVREDUCT-RXN)
   enzyme: pyruvate synthase, encoded by AT1G07330
- NAD+ + glutathione + formaldehyde <=> S-formylglutathione + NADH + H+ (EC 1.2.1.1; 1.2.1.1-RXN)
   enzyme: formaldehyde dehydrogenase (glutathione), encoded by AT5G43940; evidence: PMID 18326829. Note: Glutathione-dependent formaldehyde dehydrogenase (GS-FDH) belongs to the family of class III alcohol dehydrogenases. Glutathione and formaldehyde combine non-enzymatically to form hydroxymethylglutathione, the true substrate of the GS-FDH catalyzed reaction (represented by two reactions below). This enzyme catalyzes the first step in a formaldehyde detoxification pathway. It has also been shown that this enzyme has S-nitrosoglutathione reductase activity [PMID 18326829].
- palmitoyl-CoA + NADH + H+ => hexadecanal + coenzyme A + NAD+ (EC 1.2.1.42; 1.2.1.42-RXN)
   enzyme: Fatty acyl-CoA reductase 6, chloroplastic, encoded by FAR6 (AT3G56700)
   enzyme: Fatty acyl-CoA reductase 2, chloroplastic, encoded by AT3G11980
   enzyme: Fatty acyl-CoA reductase 1, encoded by AT5G22500
   enzyme: hexadecanal dehydrogenase (acylating), encoded by AT5G22420, AT3G60060
- a long-chain acyl-CoA + NADPH + H+ <=> a primary alcohol + NADP+ + coenzyme A (EC 1.2.1; RXNQT-4365)
   enzyme: fatty acyl-CoA reductase (alcohol-forming), encoded by FAR6 (AT3G56700), AT3G11980, AT5G22500, AT3G44560
   enzyme: enzyme, encoded by AT5G22420, AT3G60060
- 1-heptanal + dioxygen + H2O => H+ + heptanoate + hydrogen peroxide (EC 1.2.3.1; RXN-8094)
   enzyme: AO1, encoded by AO1 (AT5G20960.1). Note: AO1 homodimer corresponds to AO alpha.
   enzyme: aldehyde oxidase, encoded by AT1G50780
- benzaldehyde + dioxygen + H2O => H+ + benzoate + hydrogen peroxide (EC 1.2.3.9; RXN-8088)
   enzyme: Abscisic-aldehyde oxidase, encoded by AAO3 (AT2G27150.1)
   enzyme: AT1G04580.1, encoded by AAO4 (AT1G04580); evidence: PMID 19297586. Note: A protein was purified by serial chromatography from seeds and leaves of Arabidopsis thaliana. The protein was shown to have benzaldehyde oxidase activity. This enzyme was recombinantly expressed in E.coli and increased 3 folds the levels of BO activity in the crude bacterial extracts [PMID 19297586].
   enzyme: AO1, encoded by AO1 (AT5G20960.1). Note: AO1 homodimer corresponds to AO alpha.
   enzyme: aryl-aldehyde oxidase, encoded by AT1G02590, AT1G50780
- succinate semialdehyde + NADP+ + coenzyme A <=> succinyl-CoA + NADPH + H+ (EC 1.2.1.76; RXN-8891)
   enzyme: succinate-semialdehyde dehydrogenase (acetylating), encoded by AT5G63620
